Organism: Homo sapiens

Regulation collected from pathway and interaction resources:
1. Binding partners, no direction known: MLH1 [HINT, HPRD, SPIKE; PMID 10928988, 32814904, 16189514]; MLH3 [HINT, HPRD; PMID 12095912, 32814904]; MSH5 [HINT, HPRD, IntAct, Lit-BM-17, SPIKE; PMID 10029069, 12591739, 15489243, 16397227, 22401567, 9787078, 16122992, 16189514]; VBP1 [HPRD, Lit-BM-17; PMID 12591739, 23964080]

Intercellular roles and location: intracellular

Target: MSH4
Identifier: O15457
Protein name: MutS protein homolog 4